2,4,5,2',4',5'-hexachlorobiphenyl (part 3 of 20)
Mus musculus, Comparative Toxicogenomics Database, MeSH C014024

- [3,4,5,3',4'-pentachlorobiphenyl co-treated with 2,4,5,2',4',5'-hexachlorobiphenyl co-treated with Diethylnitrosamine] results in increased expression of BLVRB protein (PMID 23457121)
- [NR1I2 protein affects the susceptibility to 2,4,5,2',4',5'-hexachlorobiphenyl] which affects the expression of BLVRB mRNA (PMID 32352317)
- [Tetrachlorodibenzodioxin co-treated with 2,4,5,2',4',5'-hexachlorobiphenyl co-treated with Diethylhexyl Phthalate co-treated with bisphenol A] results in decreased expression of BMAL1 mRNA (PMID 28433925, 32784060)
- [2,4,4'-trichlorobiphenyl co-treated with 2,5,2',5'-tetrachlorobiphenyl co-treated with 2,4,5,2',5'-pentachlorobiphenyl co-treated with 2,2',3',4,4',5-hexachlorobiphenyl co-treated with 2,4,5,2',4',5'-hexachlorobiphenyl co-treated with PCB 180] results in decreased expression of BMAL2 mRNA (PMID 25510870)
- [2,4,4'-trichlorobiphenyl co-treated with 2,5,2',5'-tetrachlorobiphenyl co-treated with 2,4,5,2',5'-pentachlorobiphenyl co-treated with 2,2',3',4,4',5-hexachlorobiphenyl co-treated with 2,4,5,2',4',5'-hexachlorobiphenyl co-treated with PCB 180] results in increased expression of BNIP2 mRNA (PMID 25510870)
- [2,4,4'-trichlorobiphenyl co-treated with 2,5,2',5'-tetrachlorobiphenyl co-treated with 2,4,5,2',5'-pentachlorobiphenyl co-treated with 2,2',3',4,4',5-hexachlorobiphenyl co-treated with 2,4,5,2',4',5'-hexachlorobiphenyl co-treated with PCB 180] results in increased expression of BORA mRNA (PMID 25510870)
- [2,4,4'-trichlorobiphenyl co-treated with 2,5,2',5'-tetrachlorobiphenyl co-treated with 2,4,5,2',5'-pentachlorobiphenyl co-treated with 2,2',3',4,4',5-hexachlorobiphenyl co-treated with 2,4,5,2',4',5'-hexachlorobiphenyl co-treated with PCB 180] results in decreased expression of BPIFB6 mRNA (PMID 25510870)
- [2,4,4'-trichlorobiphenyl co-treated with 2,5,2',5'-tetrachlorobiphenyl co-treated with 2,4,5,2',5'-pentachlorobiphenyl co-treated with 2,2',3',4,4',5-hexachlorobiphenyl co-treated with 2,4,5,2',4',5'-hexachlorobiphenyl co-treated with PCB 180] results in increased expression of BRCA2 mRNA (PMID 25510870)
- [2,4,4'-trichlorobiphenyl co-treated with 2,5,2',5'-tetrachlorobiphenyl co-treated with 2,4,5,2',5'-pentachlorobiphenyl co-treated with 2,2',3',4,4',5-hexachlorobiphenyl co-treated with 2,4,5,2',4',5'-hexachlorobiphenyl co-treated with PCB 180] results in increased expression of BRCA2 protein (PMID 25510870)
- [2,4,4'-trichlorobiphenyl co-treated with 2,5,2',5'-tetrachlorobiphenyl co-treated with 2,4,5,2',5'-pentachlorobiphenyl co-treated with 2,2',3',4,4',5-hexachlorobiphenyl co-treated with 2,4,5,2',4',5'-hexachlorobiphenyl co-treated with PCB 180] results in increased expression of BRD8 mRNA (PMID 25510870)
- [2,4,4'-trichlorobiphenyl co-treated with 2,5,2',5'-tetrachlorobiphenyl co-treated with 2,4,5,2',5'-pentachlorobiphenyl co-treated with 2,2',3',4,4',5-hexachlorobiphenyl co-treated with 2,4,5,2',4',5'-hexachlorobiphenyl co-treated with PCB 180] results in decreased expression of BRICD5 mRNA (PMID 25510870)
- [2,4,4'-trichlorobiphenyl co-treated with 2,5,2',5'-tetrachlorobiphenyl co-treated with 2,4,5,2',5'-pentachlorobiphenyl co-treated with 2,2',3',4,4',5-hexachlorobiphenyl co-treated with 2,4,5,2',4',5'-hexachlorobiphenyl co-treated with PCB 180] results in decreased expression of BRINP3 mRNA (PMID 25510870)
- [2,4,4'-trichlorobiphenyl co-treated with 2,5,2',5'-tetrachlorobiphenyl co-treated with 2,4,5,2',5'-pentachlorobiphenyl co-treated with 2,2',3',4,4',5-hexachlorobiphenyl co-treated with 2,4,5,2',4',5'-hexachlorobiphenyl co-treated with PCB 180] results in increased expression of BRIP1 mRNA (PMID 25510870)
- [2,4,4'-trichlorobiphenyl co-treated with 2,5,2',5'-tetrachlorobiphenyl co-treated with 2,4,5,2',5'-pentachlorobiphenyl co-treated with 2,2',3',4,4',5-hexachlorobiphenyl co-treated with 2,4,5,2',4',5'-hexachlorobiphenyl co-treated with PCB 180] results in decreased expression of BRWD3 mRNA (PMID 25510870)
- [2,4,4'-trichlorobiphenyl co-treated with 2,5,2',5'-tetrachlorobiphenyl co-treated with 2,4,5,2',5'-pentachlorobiphenyl co-treated with 2,2',3',4,4',5-hexachlorobiphenyl co-treated with 2,4,5,2',4',5'-hexachlorobiphenyl co-treated with PCB 180] results in increased expression of BTG1 mRNA (PMID 25510870)
- [2,4,4'-trichlorobiphenyl co-treated with 2,5,2',5'-tetrachlorobiphenyl co-treated with 2,4,5,2',5'-pentachlorobiphenyl co-treated with 2,2',3',4,4',5-hexachlorobiphenyl co-treated with 2,4,5,2',4',5'-hexachlorobiphenyl co-treated with PCB 180] results in decreased expression of BTNL5-PS mRNA (PMID 25510870)
- [2,4,4'-trichlorobiphenyl co-treated with 2,5,2',5'-tetrachlorobiphenyl co-treated with 2,4,5,2',5'-pentachlorobiphenyl co-treated with 2,2',3',4,4',5-hexachlorobiphenyl co-treated with 2,4,5,2',4',5'-hexachlorobiphenyl co-treated with PCB 180] results in increased expression of BUB1 mRNA (PMID 25510870)
- [2,4,4'-trichlorobiphenyl co-treated with 2,5,2',5'-tetrachlorobiphenyl co-treated with 2,4,5,2',5'-pentachlorobiphenyl co-treated with 2,2',3',4,4',5-hexachlorobiphenyl co-treated with 2,4,5,2',4',5'-hexachlorobiphenyl co-treated with PCB 180] results in increased expression of BUB1B mRNA (PMID 25510870)
- [2,4,4'-trichlorobiphenyl co-treated with 2,5,2',5'-tetrachlorobiphenyl co-treated with 2,4,5,2',5'-pentachlorobiphenyl co-treated with 2,2',3',4,4',5-hexachlorobiphenyl co-treated with 2,4,5,2',4',5'-hexachlorobiphenyl co-treated with PCB 180] results in decreased expression of C1QTNF4 mRNA (PMID 25510870)
- [2,4,4'-trichlorobiphenyl co-treated with 2,5,2',5'-tetrachlorobiphenyl co-treated with 2,4,5,2',5'-pentachlorobiphenyl co-treated with 2,2',3',4,4',5-hexachlorobiphenyl co-treated with 2,4,5,2',4',5'-hexachlorobiphenyl co-treated with PCB 180] results in decreased expression of C7 mRNA (PMID 25510870)
- [2,4,4'-trichlorobiphenyl co-treated with 2,5,2',5'-tetrachlorobiphenyl co-treated with 2,4,5,2',5'-pentachlorobiphenyl co-treated with 2,2',3',4,4',5-hexachlorobiphenyl co-treated with 2,4,5,2',4',5'-hexachlorobiphenyl co-treated with PCB 180] results in decreased expression of C8B mRNA (PMID 25510870)
- [2,4,4'-trichlorobiphenyl co-treated with 2,5,2',5'-tetrachlorobiphenyl co-treated with 2,4,5,2',5'-pentachlorobiphenyl co-treated with 2,2',3',4,4',5-hexachlorobiphenyl co-treated with 2,4,5,2',4',5'-hexachlorobiphenyl co-treated with PCB 180] results in increased expression of CACNA1F mRNA (PMID 25510870)
- [2,4,4'-trichlorobiphenyl co-treated with 2,5,2',5'-tetrachlorobiphenyl co-treated with 2,4,5,2',5'-pentachlorobiphenyl co-treated with 2,2',3',4,4',5-hexachlorobiphenyl co-treated with 2,4,5,2',4',5'-hexachlorobiphenyl co-treated with PCB 180] results in decreased expression of CACNG7 mRNA (PMID 25510870)
- [2,4,4'-trichlorobiphenyl co-treated with 2,5,2',5'-tetrachlorobiphenyl co-treated with 2,4,5,2',5'-pentachlorobiphenyl co-treated with 2,2',3',4,4',5-hexachlorobiphenyl co-treated with 2,4,5,2',4',5'-hexachlorobiphenyl co-treated with PCB 180] results in decreased expression of CALB1 mRNA (PMID 25510870)
- [2,4,4'-trichlorobiphenyl co-treated with 2,5,2',5'-tetrachlorobiphenyl co-treated with 2,4,5,2',5'-pentachlorobiphenyl co-treated with 2,2',3',4,4',5-hexachlorobiphenyl co-treated with 2,4,5,2',4',5'-hexachlorobiphenyl co-treated with PCB 180] results in decreased expression of CALB2 mRNA (PMID 25510870)
- [2,4,4'-trichlorobiphenyl co-treated with 2,5,2',5'-tetrachlorobiphenyl co-treated with 2,4,5,2',5'-pentachlorobiphenyl co-treated with 2,2',3',4,4',5-hexachlorobiphenyl co-treated with 2,4,5,2',4',5'-hexachlorobiphenyl co-treated with PCB 180] results in decreased expression of CALM3 mRNA (PMID 25510870)
- [2,4,4'-trichlorobiphenyl co-treated with 2,5,2',5'-tetrachlorobiphenyl co-treated with 2,4,5,2',5'-pentachlorobiphenyl co-treated with 2,2',3',4,4',5-hexachlorobiphenyl co-treated with 2,4,5,2',4',5'-hexachlorobiphenyl co-treated with PCB 180] results in decreased expression of CALY mRNA (PMID 25510870)
- [2,4,4'-trichlorobiphenyl co-treated with 2,5,2',5'-tetrachlorobiphenyl co-treated with 2,4,5,2',5'-pentachlorobiphenyl co-treated with 2,2',3',4,4',5-hexachlorobiphenyl co-treated with 2,4,5,2',4',5'-hexachlorobiphenyl co-treated with PCB 180] results in decreased expression of CAMK2A mRNA (PMID 25510870)
- [2,4,4'-trichlorobiphenyl co-treated with 2,5,2',5'-tetrachlorobiphenyl co-treated with 2,4,5,2',5'-pentachlorobiphenyl co-treated with 2,2',3',4,4',5-hexachlorobiphenyl co-treated with 2,4,5,2',4',5'-hexachlorobiphenyl co-treated with PCB 180] results in decreased expression of CAMK2B mRNA (PMID 25510870)
- [2,4,4'-trichlorobiphenyl co-treated with 2,5,2',5'-tetrachlorobiphenyl co-treated with 2,4,5,2',5'-pentachlorobiphenyl co-treated with 2,2',3',4,4',5-hexachlorobiphenyl co-treated with 2,4,5,2',4',5'-hexachlorobiphenyl co-treated with PCB 180] results in decreased expression of CAMK2N1 mRNA (PMID 25510870)
- [2,4,4'-trichlorobiphenyl co-treated with 2,5,2',5'-tetrachlorobiphenyl co-treated with 2,4,5,2',5'-pentachlorobiphenyl co-treated with 2,2',3',4,4',5-hexachlorobiphenyl co-treated with 2,4,5,2',4',5'-hexachlorobiphenyl co-treated with PCB 180] results in decreased expression of CAMK4 mRNA (PMID 25510870)
- [2,4,4'-trichlorobiphenyl co-treated with 2,5,2',5'-tetrachlorobiphenyl co-treated with 2,4,5,2',5'-pentachlorobiphenyl co-treated with 2,2',3',4,4',5-hexachlorobiphenyl co-treated with 2,4,5,2',4',5'-hexachlorobiphenyl co-treated with PCB 180] results in decreased expression of CAMKK2 mRNA (PMID 25510870)
- 2,4,5,2',4',5'-hexachlorobiphenyl affects the reaction [NR1I2 protein affects the expression of CAMP mRNA] (PMID 32352317)
- [2,4,4'-trichlorobiphenyl co-treated with 2,5,2',5'-tetrachlorobiphenyl co-treated with 2,4,5,2',5'-pentachlorobiphenyl co-treated with 2,2',3',4,4',5-hexachlorobiphenyl co-treated with 2,4,5,2',4',5'-hexachlorobiphenyl co-treated with PCB 180] results in decreased expression of CAP2 mRNA (PMID 25510870)
- [2,4,4'-trichlorobiphenyl co-treated with 2,5,2',5'-tetrachlorobiphenyl co-treated with 2,4,5,2',5'-pentachlorobiphenyl co-treated with 2,2',3',4,4',5-hexachlorobiphenyl co-treated with 2,4,5,2',4',5'-hexachlorobiphenyl co-treated with PCB 180] results in increased expression of CAPZA1 mRNA (PMID 25510870)
- [2,4,4'-trichlorobiphenyl co-treated with 2,5,2',5'-tetrachlorobiphenyl co-treated with 2,4,5,2',5'-pentachlorobiphenyl co-treated with 2,2',3',4,4',5-hexachlorobiphenyl co-treated with 2,4,5,2',4',5'-hexachlorobiphenyl co-treated with PCB 180] results in decreased expression of CAR12 mRNA (PMID 25510870)
- [2,4,4'-trichlorobiphenyl co-treated with 2,5,2',5'-tetrachlorobiphenyl co-treated with 2,4,5,2',5'-pentachlorobiphenyl co-treated with 2,2',3',4,4',5-hexachlorobiphenyl co-treated with 2,4,5,2',4',5'-hexachlorobiphenyl co-treated with PCB 180] results in decreased expression of CAR7 mRNA (PMID 25510870)
- [2,4,4'-trichlorobiphenyl co-treated with 2,5,2',5'-tetrachlorobiphenyl co-treated with 2,4,5,2',5'-pentachlorobiphenyl co-treated with 2,2',3',4,4',5-hexachlorobiphenyl co-treated with 2,4,5,2',4',5'-hexachlorobiphenyl co-treated with PCB 180] results in decreased expression of CAR8 mRNA (PMID 25510870)
- [2,4,4'-trichlorobiphenyl co-treated with 2,5,2',5'-tetrachlorobiphenyl co-treated with 2,4,5,2',5'-pentachlorobiphenyl co-treated with 2,2',3',4,4',5-hexachlorobiphenyl co-treated with 2,4,5,2',4',5'-hexachlorobiphenyl co-treated with PCB 180] results in decreased expression of CARTPT mRNA (PMID 25510870)
- [2,4,5,2',5'-pentachlorobiphenyl co-treated with 2,4,5,2',4',5'-hexachlorobiphenyl co-treated with PCB 180] results in increased expression of CASP3 protein (PMID 21291966)
- [2,4,4'-trichlorobiphenyl co-treated with 2,5,2',5'-tetrachlorobiphenyl co-treated with 2,4,5,2',5'-pentachlorobiphenyl co-treated with 2,2',3',4,4',5-hexachlorobiphenyl co-treated with 2,4,5,2',4',5'-hexachlorobiphenyl co-treated with PCB 180] results in decreased expression of CASZ1 mRNA (PMID 25510870)
- [2,4,4'-trichlorobiphenyl co-treated with 2,5,2',5'-tetrachlorobiphenyl co-treated with 2,4,5,2',5'-pentachlorobiphenyl co-treated with 2,2',3',4,4',5-hexachlorobiphenyl co-treated with 2,4,5,2',4',5'-hexachlorobiphenyl co-treated with PCB 180] results in decreased expression of CATSPERD mRNA (PMID 25510870)
- [2,4,4'-trichlorobiphenyl co-treated with 2,5,2',5'-tetrachlorobiphenyl co-treated with 2,4,5,2',5'-pentachlorobiphenyl co-treated with 2,2',3',4,4',5-hexachlorobiphenyl co-treated with 2,4,5,2',4',5'-hexachlorobiphenyl co-treated with PCB 180] results in increased expression of CATSPERG1 mRNA (PMID 25510870)
- [2,4,4'-trichlorobiphenyl co-treated with 2,5,2',5'-tetrachlorobiphenyl co-treated with 2,4,5,2',5'-pentachlorobiphenyl co-treated with 2,2',3',4,4',5-hexachlorobiphenyl co-treated with 2,4,5,2',4',5'-hexachlorobiphenyl co-treated with PCB 180] results in decreased expression of CBLN4 mRNA (PMID 25510870)
- [2,4,4'-trichlorobiphenyl co-treated with 2,5,2',5'-tetrachlorobiphenyl co-treated with 2,4,5,2',5'-pentachlorobiphenyl co-treated with 2,2',3',4,4',5-hexachlorobiphenyl co-treated with 2,4,5,2',4',5'-hexachlorobiphenyl co-treated with PCB 180] results in increased expression of CBX2 mRNA (PMID 25510870)
- [2,4,4'-trichlorobiphenyl co-treated with 2,5,2',5'-tetrachlorobiphenyl co-treated with 2,4,5,2',5'-pentachlorobiphenyl co-treated with 2,2',3',4,4',5-hexachlorobiphenyl co-treated with 2,4,5,2',4',5'-hexachlorobiphenyl co-treated with PCB 180] results in decreased expression of CBX7 mRNA (PMID 25510870)
- [2,4,4'-trichlorobiphenyl co-treated with 2,5,2',5'-tetrachlorobiphenyl co-treated with 2,4,5,2',5'-pentachlorobiphenyl co-treated with 2,2',3',4,4',5-hexachlorobiphenyl co-treated with 2,4,5,2',4',5'-hexachlorobiphenyl co-treated with PCB 180] results in increased expression of CCDC116 mRNA (PMID 25510870)
- [2,4,4'-trichlorobiphenyl co-treated with 2,5,2',5'-tetrachlorobiphenyl co-treated with 2,4,5,2',5'-pentachlorobiphenyl co-treated with 2,2',3',4,4',5-hexachlorobiphenyl co-treated with 2,4,5,2',4',5'-hexachlorobiphenyl co-treated with PCB 180] results in decreased expression of CCDC148 mRNA (PMID 25510870)
- [2,4,4'-trichlorobiphenyl co-treated with 2,5,2',5'-tetrachlorobiphenyl co-treated with 2,4,5,2',5'-pentachlorobiphenyl co-treated with 2,2',3',4,4',5-hexachlorobiphenyl co-treated with 2,4,5,2',4',5'-hexachlorobiphenyl co-treated with PCB 180] results in decreased expression of CCDC175 mRNA (PMID 25510870)
- [2,4,4'-trichlorobiphenyl co-treated with 2,5,2',5'-tetrachlorobiphenyl co-treated with 2,4,5,2',5'-pentachlorobiphenyl co-treated with 2,2',3',4,4',5-hexachlorobiphenyl co-treated with 2,4,5,2',4',5'-hexachlorobiphenyl co-treated with PCB 180] results in decreased expression of CCDC60 mRNA (PMID 25510870)
- [2,4,4'-trichlorobiphenyl co-treated with 2,5,2',5'-tetrachlorobiphenyl co-treated with 2,4,5,2',5'-pentachlorobiphenyl co-treated with 2,2',3',4,4',5-hexachlorobiphenyl co-treated with 2,4,5,2',4',5'-hexachlorobiphenyl co-treated with PCB 180] results in decreased expression of CCDC70 mRNA (PMID 25510870)
- [2,4,4'-trichlorobiphenyl co-treated with 2,5,2',5'-tetrachlorobiphenyl co-treated with 2,4,5,2',5'-pentachlorobiphenyl co-treated with 2,2',3',4,4',5-hexachlorobiphenyl co-treated with 2,4,5,2',4',5'-hexachlorobiphenyl co-treated with PCB 180] results in decreased expression of CCDC74A mRNA (PMID 25510870)
- [2,4,4'-trichlorobiphenyl co-treated with 2,5,2',5'-tetrachlorobiphenyl co-treated with 2,4,5,2',5'-pentachlorobiphenyl co-treated with 2,2',3',4,4',5-hexachlorobiphenyl co-treated with 2,4,5,2',4',5'-hexachlorobiphenyl co-treated with PCB 180] results in increased expression of CCDC8 mRNA (PMID 25510870)
- [2,4,4'-trichlorobiphenyl co-treated with 2,5,2',5'-tetrachlorobiphenyl co-treated with 2,4,5,2',5'-pentachlorobiphenyl co-treated with 2,2',3',4,4',5-hexachlorobiphenyl co-treated with 2,4,5,2',4',5'-hexachlorobiphenyl co-treated with PCB 180] results in decreased expression of CCDC83 mRNA (PMID 25510870)
- [2,4,4'-trichlorobiphenyl co-treated with 2,5,2',5'-tetrachlorobiphenyl co-treated with 2,4,5,2',5'-pentachlorobiphenyl co-treated with 2,2',3',4,4',5-hexachlorobiphenyl co-treated with 2,4,5,2',4',5'-hexachlorobiphenyl co-treated with PCB 180] results in decreased expression of CCDC85B mRNA (PMID 25510870)
- [2,4,4'-trichlorobiphenyl co-treated with 2,5,2',5'-tetrachlorobiphenyl co-treated with 2,4,5,2',5'-pentachlorobiphenyl co-treated with 2,2',3',4,4',5-hexachlorobiphenyl co-treated with 2,4,5,2',4',5'-hexachlorobiphenyl co-treated with PCB 180] results in decreased expression of CCDC85C mRNA (PMID 25510870)
- [2,4,4'-trichlorobiphenyl co-treated with 2,5,2',5'-tetrachlorobiphenyl co-treated with 2,4,5,2',5'-pentachlorobiphenyl co-treated with 2,2',3',4,4',5-hexachlorobiphenyl co-treated with 2,4,5,2',4',5'-hexachlorobiphenyl co-treated with PCB 180] results in decreased expression of CCK mRNA (PMID 25510870)
- [2,4,4'-trichlorobiphenyl co-treated with 2,5,2',5'-tetrachlorobiphenyl co-treated with 2,4,5,2',5'-pentachlorobiphenyl co-treated with 2,2',3',4,4',5-hexachlorobiphenyl co-treated with 2,4,5,2',4',5'-hexachlorobiphenyl co-treated with PCB 180] results in increased expression of CCL1 mRNA (PMID 25510870)
- [2,4,4'-trichlorobiphenyl co-treated with 2,5,2',5'-tetrachlorobiphenyl co-treated with 2,4,5,2',5'-pentachlorobiphenyl co-treated with 2,2',3',4,4',5-hexachlorobiphenyl co-treated with 2,4,5,2',4',5'-hexachlorobiphenyl co-treated with PCB 180] results in increased expression of CCL2 mRNA (PMID 25510870)
- [2,4,5,2',4',5'-hexachlorobiphenyl co-treated with PCB 180 co-treated with 2,4,5,2',5'-pentachlorobiphenyl] inhibits the reaction [Lipopolysaccharides results in increased expression of CCL2 mRNA] (PMID 26141388)
- [2,4,5,2',4',5'-hexachlorobiphenyl co-treated with PCB 180 co-treated with 2,4,5,2',5'-pentachlorobiphenyl] inhibits the reaction [Lipopolysaccharides results in increased secretion of CCL2 protein] (PMID 26141388)
- [2,4,5,2',4',5'-hexachlorobiphenyl co-treated with PCB 180] inhibits the reaction [Lipopolysaccharides results in increased expression of CCL2 mRNA] (PMID 26141388)
- [2,4,5,2',4',5'-hexachlorobiphenyl co-treated with PCB 180] inhibits the reaction [Lipopolysaccharides results in increased secretion of CCL2 protein] (PMID 26141388)
- 2,4,5,2',4',5'-hexachlorobiphenyl inhibits the reaction [Lipopolysaccharides results in increased expression of CCL2 mRNA] (PMID 26141388)
- 2,4,5,2',4',5'-hexachlorobiphenyl inhibits the reaction [Lipopolysaccharides results in increased secretion of CCL2 protein] (PMID 26141388)
- [2,4,5,2',5'-pentachlorobiphenyl co-treated with 2,4,5,2',4',5'-hexachlorobiphenyl] inhibits the reaction [Lipopolysaccharides results in increased expression of CCL2 mRNA] (PMID 26141388)
- [2,4,5,2',5'-pentachlorobiphenyl co-treated with 2,4,5,2',4',5'-hexachlorobiphenyl] inhibits the reaction [Lipopolysaccharides results in increased secretion of CCL2 protein] (PMID 26141388)
- [Dietary Sucrose co-treated with Dietary Fats co-treated with bisphenol A co-treated with Diethylhexyl Phthalate co-treated with Tetrachlorodibenzodioxin co-treated with 2,4,5,2',4',5'-hexachlorobiphenyl] results in increased expression of CCL2 mRNA (PMID 30722647)
- [Tetrachlorodibenzodioxin co-treated with 2,4,5,2',4',5'-hexachlorobiphenyl co-treated with Diethylhexyl Phthalate co-treated with bisphenol A] inhibits the reaction [Estrogens deficiency results in increased expression of CCL2 mRNA] (PMID 29175711)
- [2,4,4'-trichlorobiphenyl co-treated with 2,5,2',5'-tetrachlorobiphenyl co-treated with 2,4,5,2',5'-pentachlorobiphenyl co-treated with 2,2',3',4,4',5-hexachlorobiphenyl co-treated with 2,4,5,2',4',5'-hexachlorobiphenyl co-treated with PCB 180] results in increased expression of CCL28 mRNA (PMID 25510870)
- [bisphenol A co-treated with Tetrachlorodibenzodioxin co-treated with 2,4,5,2',4',5'-hexachlorobiphenyl co-treated with Diethylhexyl Phthalate] affects the reaction [[Dietary Fats co-treated with Sucrose] affects the expression of CCL5 mRNA] (PMID 25909471)
- [2,4,4'-trichlorobiphenyl co-treated with 2,5,2',5'-tetrachlorobiphenyl co-treated with 2,4,5,2',5'-pentachlorobiphenyl co-treated with 2,2',3',4,4',5-hexachlorobiphenyl co-treated with 2,4,5,2',4',5'-hexachlorobiphenyl co-treated with PCB 180] results in increased expression of CCNA1 mRNA (PMID 25510870)
- [2,4,4'-trichlorobiphenyl co-treated with 2,5,2',5'-tetrachlorobiphenyl co-treated with 2,4,5,2',5'-pentachlorobiphenyl co-treated with 2,2',3',4,4',5-hexachlorobiphenyl co-treated with 2,4,5,2',4',5'-hexachlorobiphenyl co-treated with PCB 180] results in increased expression of CCNA2 mRNA (PMID 25510870)
- [2,4,4'-trichlorobiphenyl co-treated with 2,5,2',5'-tetrachlorobiphenyl co-treated with 2,4,5,2',5'-pentachlorobiphenyl co-treated with 2,2',3',4,4',5-hexachlorobiphenyl co-treated with 2,4,5,2',4',5'-hexachlorobiphenyl co-treated with PCB 180] results in increased expression of CCNB1 mRNA (PMID 25510870)
- [2,4,4'-trichlorobiphenyl co-treated with 2,5,2',5'-tetrachlorobiphenyl co-treated with 2,4,5,2',5'-pentachlorobiphenyl co-treated with 2,2',3',4,4',5-hexachlorobiphenyl co-treated with 2,4,5,2',4',5'-hexachlorobiphenyl co-treated with PCB 180] results in increased expression of CCNB2 mRNA (PMID 25510870)
- [2,4,4'-trichlorobiphenyl co-treated with 2,5,2',5'-tetrachlorobiphenyl co-treated with 2,4,5,2',5'-pentachlorobiphenyl co-treated with 2,2',3',4,4',5-hexachlorobiphenyl co-treated with 2,4,5,2',4',5'-hexachlorobiphenyl co-treated with PCB 180] results in increased expression of CCND2 mRNA (PMID 25510870)
- [2,4,4'-trichlorobiphenyl co-treated with 2,5,2',5'-tetrachlorobiphenyl co-treated with 2,4,5,2',5'-pentachlorobiphenyl co-treated with 2,2',3',4,4',5-hexachlorobiphenyl co-treated with 2,4,5,2',4',5'-hexachlorobiphenyl co-treated with PCB 180] results in increased expression of CCNE1 mRNA (PMID 25510870)
- [2,4,4'-trichlorobiphenyl co-treated with 2,5,2',5'-tetrachlorobiphenyl co-treated with 2,4,5,2',5'-pentachlorobiphenyl co-treated with 2,2',3',4,4',5-hexachlorobiphenyl co-treated with 2,4,5,2',4',5'-hexachlorobiphenyl co-treated with PCB 180] results in increased expression of CCNF mRNA (PMID 25510870)
- 2,4,5,2',4',5'-hexachlorobiphenyl inhibits the reaction [Tetrachlorodibenzodioxin results in increased expression of CCR5 mRNA] (PMID 21851831)
- Tetrachlorodibenzodioxin inhibits the reaction [2,4,5,2',4',5'-hexachlorobiphenyl results in decreased expression of CCR5 mRNA] (PMID 21851831)
- [2,4,5,2',4',5'-hexachlorobiphenyl co-treated with PCB 180 co-treated with 2,4,5,2',5'-pentachlorobiphenyl] inhibits the reaction [Lipopolysaccharides results in increased expression of CD14 mRNA] (PMID 26141388)
- [2,4,5,2',4',5'-hexachlorobiphenyl co-treated with PCB 180] inhibits the reaction [Lipopolysaccharides results in increased expression of CD14 mRNA] (PMID 26141388)
- 2,4,5,2',4',5'-hexachlorobiphenyl inhibits the reaction [Lipopolysaccharides results in increased expression of CD14 mRNA] (PMID 26141388)
- [2,4,5,2',5'-pentachlorobiphenyl co-treated with 2,4,5,2',4',5'-hexachlorobiphenyl] inhibits the reaction [Lipopolysaccharides results in increased expression of CD14 mRNA] (PMID 26141388)
- [2,4,4'-trichlorobiphenyl co-treated with 2,5,2',5'-tetrachlorobiphenyl co-treated with 2,4,5,2',5'-pentachlorobiphenyl co-treated with 2,2',3',4,4',5-hexachlorobiphenyl co-treated with 2,4,5,2',4',5'-hexachlorobiphenyl co-treated with PCB 180] results in increased expression of CD1D1 mRNA (PMID 25510870)
- [2,4,4'-trichlorobiphenyl co-treated with 2,5,2',5'-tetrachlorobiphenyl co-treated with 2,4,5,2',5'-pentachlorobiphenyl co-treated with 2,2',3',4,4',5-hexachlorobiphenyl co-treated with 2,4,5,2',4',5'-hexachlorobiphenyl co-treated with PCB 180] results in increased expression of CD1D2 mRNA (PMID 25510870)
- 2,4,5,2',4',5'-hexachlorobiphenyl affects the reaction [NR1I2 protein affects the expression of CD200 mRNA] (PMID 32352317)
- [2,4,4'-trichlorobiphenyl co-treated with 2,5,2',5'-tetrachlorobiphenyl co-treated with 2,4,5,2',5'-pentachlorobiphenyl co-treated with 2,2',3',4,4',5-hexachlorobiphenyl co-treated with 2,4,5,2',4',5'-hexachlorobiphenyl co-treated with PCB 180] results in decreased expression of CD209C mRNA (PMID 25510870)
- [2,4,4'-trichlorobiphenyl co-treated with 2,5,2',5'-tetrachlorobiphenyl co-treated with 2,4,5,2',5'-pentachlorobiphenyl co-treated with 2,2',3',4,4',5-hexachlorobiphenyl co-treated with 2,4,5,2',4',5'-hexachlorobiphenyl co-treated with PCB 180] results in increased expression of CD276 mRNA (PMID 25510870)
- [2,4,4'-trichlorobiphenyl co-treated with 2,5,2',5'-tetrachlorobiphenyl co-treated with 2,4,5,2',5'-pentachlorobiphenyl co-treated with 2,2',3',4,4',5-hexachlorobiphenyl co-treated with 2,4,5,2',4',5'-hexachlorobiphenyl co-treated with PCB 180] results in increased expression of CD300LD mRNA (PMID 25510870)
- [2,4,4'-trichlorobiphenyl co-treated with 2,5,2',5'-tetrachlorobiphenyl co-treated with 2,4,5,2',5'-pentachlorobiphenyl co-treated with 2,2',3',4,4',5-hexachlorobiphenyl co-treated with 2,4,5,2',4',5'-hexachlorobiphenyl co-treated with PCB 180] results in decreased expression of CD320 mRNA (PMID 25510870)
- [Dietary Sucrose co-treated with Dietary Fats co-treated with bisphenol A co-treated with Diethylhexyl Phthalate co-treated with Tetrachlorodibenzodioxin co-treated with 2,4,5,2',4',5'-hexachlorobiphenyl] results in increased expression of CD36 mRNA (PMID 30722647)
- NR1I3 protein affects the reaction [2,4,5,2',4',5'-hexachlorobiphenyl affects the expression of CD36 mRNA] (PMID 31449830)
- [Tetrachlorodibenzodioxin co-treated with bisphenol A co-treated with 2,4,5,2',4',5'-hexachlorobiphenyl co-treated with Diethylhexyl Phthalate co-treated with Dietary Fats] results in increased expression of CD36 mRNA (PMID 23756648)
- [2,4,4'-trichlorobiphenyl co-treated with 2,5,2',5'-tetrachlorobiphenyl co-treated with 2,4,5,2',5'-pentachlorobiphenyl co-treated with 2,2',3',4,4',5-hexachlorobiphenyl co-treated with 2,4,5,2',4',5'-hexachlorobiphenyl co-treated with PCB 180] results in increased expression of CD6 mRNA (PMID 25510870)
- [2,4,4'-trichlorobiphenyl co-treated with 2,5,2',5'-tetrachlorobiphenyl co-treated with 2,4,5,2',5'-pentachlorobiphenyl co-treated with 2,2',3',4,4',5-hexachlorobiphenyl co-treated with 2,4,5,2',4',5'-hexachlorobiphenyl co-treated with PCB 180] results in decreased expression of CD70 mRNA (PMID 25510870)
- [2,4,4'-trichlorobiphenyl co-treated with 2,5,2',5'-tetrachlorobiphenyl co-treated with 2,4,5,2',5'-pentachlorobiphenyl co-treated with 2,2',3',4,4',5-hexachlorobiphenyl co-treated with 2,4,5,2',4',5'-hexachlorobiphenyl co-treated with PCB 180] results in increased expression of CD80 mRNA (PMID 25510870)
- [2,4,4'-trichlorobiphenyl co-treated with 2,5,2',5'-tetrachlorobiphenyl co-treated with 2,4,5,2',5'-pentachlorobiphenyl co-treated with 2,2',3',4,4',5-hexachlorobiphenyl co-treated with 2,4,5,2',4',5'-hexachlorobiphenyl co-treated with PCB 180] results in decreased expression of CD8A mRNA (PMID 25510870)
- [2,4,4'-trichlorobiphenyl co-treated with 2,5,2',5'-tetrachlorobiphenyl co-treated with 2,4,5,2',5'-pentachlorobiphenyl co-treated with 2,2',3',4,4',5-hexachlorobiphenyl co-treated with 2,4,5,2',4',5'-hexachlorobiphenyl co-treated with PCB 180] results in increased expression of CD93 mRNA (PMID 25510870)
- [2,4,4'-trichlorobiphenyl co-treated with 2,5,2',5'-tetrachlorobiphenyl co-treated with 2,4,5,2',5'-pentachlorobiphenyl co-treated with 2,2',3',4,4',5-hexachlorobiphenyl co-treated with 2,4,5,2',4',5'-hexachlorobiphenyl co-treated with PCB 180] results in increased expression of CD96 mRNA (PMID 25510870)
- [2,4,4'-trichlorobiphenyl co-treated with 2,5,2',5'-tetrachlorobiphenyl co-treated with 2,4,5,2',5'-pentachlorobiphenyl co-treated with 2,2',3',4,4',5-hexachlorobiphenyl co-treated with 2,4,5,2',4',5'-hexachlorobiphenyl co-treated with PCB 180] results in increased expression of CDC20 mRNA (PMID 25510870)
- [2,4,4'-trichlorobiphenyl co-treated with 2,5,2',5'-tetrachlorobiphenyl co-treated with 2,4,5,2',5'-pentachlorobiphenyl co-treated with 2,2',3',4,4',5-hexachlorobiphenyl co-treated with 2,4,5,2',4',5'-hexachlorobiphenyl co-treated with PCB 180] results in increased expression of CDC25B mRNA (PMID 25510870)
- [2,4,4'-trichlorobiphenyl co-treated with 2,5,2',5'-tetrachlorobiphenyl co-treated with 2,4,5,2',5'-pentachlorobiphenyl co-treated with 2,2',3',4,4',5-hexachlorobiphenyl co-treated with 2,4,5,2',4',5'-hexachlorobiphenyl co-treated with PCB 180] results in increased expression of CDC25C mRNA (PMID 25510870)
- [2,4,4'-trichlorobiphenyl co-treated with 2,5,2',5'-tetrachlorobiphenyl co-treated with 2,4,5,2',5'-pentachlorobiphenyl co-treated with 2,2',3',4,4',5-hexachlorobiphenyl co-treated with 2,4,5,2',4',5'-hexachlorobiphenyl co-treated with PCB 180] results in decreased expression of CDC42BPA mRNA (PMID 25510870)
- [2,4,4'-trichlorobiphenyl co-treated with 2,5,2',5'-tetrachlorobiphenyl co-treated with 2,4,5,2',5'-pentachlorobiphenyl co-treated with 2,2',3',4,4',5-hexachlorobiphenyl co-treated with 2,4,5,2',4',5'-hexachlorobiphenyl co-treated with PCB 180] results in increased expression of CDC6 mRNA (PMID 25510870)
- [2,4,4'-trichlorobiphenyl co-treated with 2,5,2',5'-tetrachlorobiphenyl co-treated with 2,4,5,2',5'-pentachlorobiphenyl co-treated with 2,2',3',4,4',5-hexachlorobiphenyl co-treated with 2,4,5,2',4',5'-hexachlorobiphenyl co-treated with PCB 180] results in increased expression of CDCA2 mRNA (PMID 25510870)
- [2,4,4'-trichlorobiphenyl co-treated with 2,5,2',5'-tetrachlorobiphenyl co-treated with 2,4,5,2',5'-pentachlorobiphenyl co-treated with 2,2',3',4,4',5-hexachlorobiphenyl co-treated with 2,4,5,2',4',5'-hexachlorobiphenyl co-treated with PCB 180] results in increased expression of CDCA3 mRNA (PMID 25510870)
